A logical model

Compartments: extracellular; cytosol

Species
- pertuzumab [extracellular]: symbol S_2; fixed. Drug pertuzumab
- trastuzumab [extracellular]: symbol S_7; fixed. Drug trastuzumab
- erlotinib [extracellular]: symbol S_13; fixed. Drug erlotinib
- stimulus [extracellular]: symbol S_17; fixed. Stimulatory node for the models from the paper [1].
- p38 [cytosol]: symbol S_1; initial 0; levels 0-1. MAPK11 = mitogen-activated protein kinase 11 UniProt ID: Q15759 Gene Name: MAPK11
- CyclinB1 [cytosol]: symbol S_3; initial 0; levels 0-1. G2/mitotic-specific cyclin-B1 UniProt ID: P14635
- TSC2 [cytosol]: symbol S_4; initial 0; levels 0-1
- AKT [cytosol]: symbol S_5; initial 0; levels 0-1. v-akt murine thymoma viral oncogene homolog 1 [Homo sap
- ERBB3 [cytosol]: symbol S_6; initial 0; levels 0-1. v-erb-b2 erythroblastic leukemia viral oncogene homolog 3 (avian) Receptor tyrosine-protein kinase erbB-3
- PRAS [cytosol]: symbol S_8; initial 0; levels 0-1. Proline-rich AKT1 substrate 1 UniProt ID: Q96B36
- RPS6 [cytosol]: symbol S_9; initial 0; levels 0-1. 40S ribosomal protein S6 UniProt ID: P62753 Gene Name: RPS6 Gene ID: 6194
- RB [cytosol]: symbol S_10; initial 0; levels 0-1. Retinoblastoma 1 UniProt ID: P06400 Gene Name: RB1 Gene ID: 5925
- ERBB1 [cytosol]: symbol S_11; initial 0; levels 0-1. Epidermal growth factor receptor
- ERBB2 [cytosol]: symbol S_12; initial 0; levels 0-1. v-erb-b2 erythroblastic leukemia viral oncogene homolog 2, neuro/glioblastoma derived oncogene homolog (avian)
- cRAF [cytosol]: symbol S_14; initial 0; levels 0-1. RAF proto-oncogene serine/threonine-protein kinase aka proto-oncogene c-RAF UniProt ID: P04049
- Nfkb [cytosol]: symbol S_15; initial 0; levels 0-1. nuclear factor of kappa light polypeptide gene enhancer in B-cells 1 & RELA
- p53 [cytosol]: symbol S_16; initial 0; levels 0-1. TP53 = tumor protein p53 UniProt ID: P04637 Gene Name: TP53 Gene ID: 7157
- GSKa_b [cytosol]: symbol S_18; initial 0; levels 0-1
- ERK1_2 [cytosol]: symbol S_19; initial 0; levels 0-1. Mitogen-activated protein kinase 3 (ERK1) UniProt ID: P27361 Gene Name: MAPK1 Gene ID: 55
- cJUN [cytosol]: symbol S_20; initial 0; levels 0-1. v-jun sarcoma virus 17 oncogene homolog UniProt ID: P05412 Gene Name: JUN Gene ID: 3725
- PTEN [cytosol]: symbol S_21; initial 0; levels 0-1. PTEN = phosphatase and tensin homolog UniProt ID: P60484 Gene Name: PTEN Gene ID: 5
- p70S6K [cytosol]: symbol S_22; initial 0; levels 0-1. Ribosomal protein S6 kinase, 70kDa, polypeptide 1 UniProt ID: P23443
- FOXO1_3a [cytosol]: symbol S_23; initial 0; levels 0-1. FoxO1 mutant 3a UniProt ID: Q12778 Gene Name: FoxO1 Gene ID: 2308
- BAX [cytosol]: symbol S_24; initial 0; levels 0-1. BAX represents BAX (or BAK) activation by insertion into the outer membrane of mitochondria and oligomerization [1]. BCL2-associated X protein [
- CyclinD1 [cytosol]: symbol S_25; initial 0; levels 0-1

Logical rules
- p38 [cytosol]: level 1 if S_1 = 1 or S_5 = 1; otherwise 0
   inputs: AKT [cytosol] (activates), p38 [cytosol] (activates)
   p38 positively regulates itself [1]. AKT activates p38 [1, 2]
- CyclinB1 [cytosol]: level 1 if S_3 = 1 and not (S_16 = 1); otherwise 0
   inputs: p53 [cytosol] (inhibits), CyclinB1 [cytosol] (activates)
   Cyclin B1 self-activates [1]. p53 inhibits CyclinB1 [1, 2].
- TSC2 [cytosol]: level 1 if S_10 = 1 and not (S_18 = 1 or S_19 = 1 or S_5 = 1) or S_4 = 1 and not (S_18 = 1 or S_19 = 1 or S_5 = 1); otherwise 0
   inputs: TSC2 [cytosol] (activates), ERK1_2 [cytosol] (inhibits), AKT [cytosol] (inhibits), GSKa_b [cytosol] (inhibits), RB [cytosol] (activates)
   TSC2 positively regulates itself [1]. RB positively regulates TSC2 [1]. GSK3a_b inhibits TSC2 [1, 2].
- AKT [cytosol]: level 1 if S_12 = 1 and not (S_21 = 1) or S_5 = 1 and not (S_21 = 1) or S_3 = 1 and not (S_21 = 1) or S_6 = 1 and not (S_21 = 1) or S_11 = 1 and not (S_21 = 1); otherwise 0
   inputs: ERBB2 [cytosol] (activates), AKT [cytosol] (activates), ERBB3 [cytosol] (activates), ERBB1 [cytosol] (activates), CyclinB1 [cytosol] (activates), PTEN [cytosol] (inhibits)
   AKT positively regulates itself [1]. CyclinB1 positively regulates Akt [1].
- ERBB3 [cytosol]: level 1 if S_17 = 1 and not (S_13 = 1 or S_2 = 1) or S_9 = 1 and not (S_13 = 1 or S_2 = 1) or S_6 = 1 and not (S_13 = 1 or S_2 = 1); otherwise 0
   inputs: RPS6 [cytosol] (activates), ERBB3 [cytosol] (activates), pertuzumab [extracellular] (inhibits), erlotinib [extracellular] (inhibits), stimulus [extracellular] (activates)
   ERBB3 positively regulates itself [1]. Stimulus positively regulates ERBB3 [1]. RPS6 positively regulates ERBB3 [1]. Erlotinib inhibits ERBB3 [1, 2, 3]. Pertuzumab inhibits ERBB3 [1, 4].
- PRAS [cytosol]: level 1 if S_8 = 1 and not (S_5 = 1) or S_20 = 1 and not (S_5 = 1); otherwise 0
   inputs: AKT [cytosol] (inhibits), cJUN [cytosol] (activates), PRAS [cytosol] (activates)
   PRAS positively regulates itself [1]. cJUN activates PRAS [1].
- RPS6 [cytosol]: level 1 if S_22 = 1 or S_9 = 1; otherwise 0
   inputs: RPS6 [cytosol] (activates), p70S6K [cytosol] (activates)
   RPS6 activates itself [1]. p70s6k activates RPS6 [1, 2].
- RB [cytosol]: level 1 if S_16 = 1 and not (S_3 = 1) or S_10 = 1 and not (S_3 = 1); otherwise 0
   inputs: p53 [cytosol] (activates), RB [cytosol] (activates), CyclinB1 [cytosol] (inhibits)
   RB activates itself [1]. p53 activates Rb [1]. CyclinD1 inhib
- ERBB1 [cytosol]: level 1 if S_11 = 1 and not (S_2 = 1 or S_13 = 1) or S_20 = 1 and not (S_2 = 1 or S_13 = 1) or S_17 = 1 and not (S_2 = 1 or S_13 = 1) or S_6 = 1 and not (S_2 = 1 or S_13 = 1); otherwise 0
   inputs: ERBB3 [cytosol] (activates), cJUN [cytosol] (activates), ERBB1 [cytosol] (activates), pertuzumab [extracellular] (inhibits), erlotinib [extracellular] (inhibits), stimulus [extracellular] (activates)
   ERBB1 positively regulates itself [1]. cJUN positively regulates ERBB1 [1]. ErbB3
- ERBB2 [cytosol]: level 1 if S_12 = 1 and not (S_7 = 1 or S_2 = 1 or S_13 = 1) or S_17 = 1 and not (S_7 = 1 or S_2 = 1 or S_13 = 1); otherwise 0
   inputs: ERBB2 [cytosol] (activates), pertuzumab [extracellular] (inhibits), erlotinib [extracellular] (inhibits), stimulus [extracellular] (activates), trastuzumab [extracellular] (inhibits)
   ERBB2 positively regulates itself [1]. Stimulus positively regulates ERBB2 [1]. Erlotinib inhibits ERBB2 [1, 2, 3]. Pertuzumab inhibits ERBB2 [1, 4]. Trastuzumab inhibits ERBB2 [1, 4].
- cRAF [cytosol]: level 1 if S_12 = 1 and not (S_19 = 1) or S_11 = 1 and not (S_19 = 1) or S_14 = 1 and not (S_19 = 1); otherwise 0
   inputs: ERBB2 [cytosol] (activates), ERK1_2 [cytosol] (inhibits), ERBB1 [cytosol] (activates), cRAF [cytosol] (activates)
   cRAF activates itself [1]. ERBB1 activates cRAF [1, 3, 4]. ERBB2 activates cRAF [1, 3, 4, 5]. ERK1_2 inhibits cRAF [1, 2].
- Nfkb [cytosol]: level 1 if S_15 = 1; otherwise 0
   inputs: Nfkb [cytosol] (activates)
   Nfkb positively regulates itself [1].
- p53 [cytosol]: level 1 if S_10 = 1 or S_16 = 1 or S_1 = 1 or S_3 = 1; otherwise 0
   inputs: p53 [cytosol] (activates), RB [cytosol] (activates), CyclinB1 [cytosol] (activates), p38 [cytosol] (activates)
   CyclinB1 activates p53 [1, 2]. p38activates p53 [1, 3].
- GSKa_b [cytosol]: level 1 if S_16 = 1 or S_18 = 1; otherwise 0
   inputs: p53 [cytosol] (activates), GSKa_b [cytosol] (activates)
   GSK3a_b self-regulates [1]. p53 activates GSK3a_b [1, 2]
- ERK1_2 [cytosol]: level 1 if S_19 = 1 or S_14 = 1 or S_11 = 1; otherwise 0
   inputs: ERK1_2 [cytosol] (activates), ERBB1 [cytosol] (activates), cRAF [cytosol] (activates)
   ERK1_2 positively regulates itself [1]. cRAF positively regulates ERK1_2 [1, 2, 3]. ErbB-1 drives activation of ERK1/2 [1]
- cJUN [cytosol]: level 1 if S_20 = 1 and not (S_18 = 1); otherwise 0
   inputs: GSKa_b [cytosol] (inhibits), cJUN [cytosol] (activates)
   cJUN activates itself [1]. GSK3a_b inhibits cJUN [1, 2].
- PTEN [cytosol]: level 1 if S_14 = 1 and not (S_18 = 1) or S_21 = 1 and not (S_18 = 1); otherwise 0
   inputs: GSKa_b [cytosol] (inhibits), PTEN [cytosol] (activates), cRAF [cytosol] (activates)
   PTEN positively regulates itself [1]. cRAF activates PTEN [1]. GSK3a_b inhibits PTEN [1, 2].
- p70S6K [cytosol]: level 1 if S_22 = 1 and not (S_4 = 1 or S_8 = 1) or S_19 = 1 and not (S_4 = 1 or S_8 = 1); otherwise 0
   inputs: TSC2 [cytosol] (inhibits), ERK1_2 [cytosol] (activates), p70S6K [cytosol] (activates), PRAS [cytosol] (inhibits)
   p70s6k regulates itself [1]. ERK1_2 positively regulates p70s6k [1, 2]. PRA
- FOXO1_3a [cytosol]: level 1 if S_23 = 1 and not (S_5 = 1); otherwise 0
   inputs: AKT [cytosol] (inhibits), FOXO1_3a [cytosol] (activates)
   FoxO1_3a self-regulates [1]. AKT inhibits FoxO1_3a [1, 2, 3].
- BAX [cytosol]: level 1 if S_24 = 1; otherwise 0
   inputs: BAX [cytosol] (activates)
   BAX activates itself [1].
- CyclinD1 [cytosol]: level 1 if S_25 = 1 or S_19 = 1 or S_20 = 1 or S_5 = 1 or S_22 = 1; otherwise 0
   inputs: ERK1_2 [cytosol] (activates), AKT [cytosol] (activates), cJUN [cytosol] (activates), CyclinD1 [cytosol] (activates), p70S6K [cytosol] (activates)
   Cyclin D self-regulates [1]. AKT activates CyclinD1 [1, 2, 3].

This is HCC1954 Breast Cell Line Long-term ErbB Network (SBML model, repository sybila/biodivine-boolean-models).

Publication: PMID 24970389

Background Despite promising progress in targeted breast cancer therapy, drug resistance remains challenging. The monoclonal antibody drugs trastuzumab and pertuzumab as well as the small molecule inhibitor erlotinib were designed to prevent ErbB-2 and ErbB-1 receptor induced deregulated protein signalling, contributing to tumour progression. The oncogenic potential of ErbB receptors unfolds in case of overexpression or mutations. Dimerisation with other receptors allows to bypass pathway blockades. Our intention is to reconstruct the ErbB network to reveal resistance mechanisms. We used longitudinal proteomic data of ErbB receptors and downstream targets in the ErbB-2 amplified breast cancer cell lines BT474, SKBR3 and HCC1954 treated with erlotinib, trastuzumab or pertuzumab, alone or combined, up to 60 minutes and 30 hours, respectively. In a Boolean modelling approach, signalling networks were reconstructed based on these data in a cell line and time course specific manner, including prior literature knowledge. Finally, we simulated network response to inhibitor combinations to detect signalling nodes reflecting growth inhibition. Results The networks pointed to cell line specific activation patterns of the MAPK and PI3K pathway. In BT474, the PI3K signal route was favoured, while in SKBR3, novel edges highlighted MAPK signalling. In HCC1954, the inferred edges stimulated both pathways. For example, we uncovered feedback loops amplifying PI3K signalling, in line with the known trastuzumab resistance of this cell line. In the perturbation simulations on the short-term networks, we analysed ERK1/2, AKT and p70S6K. The results indicated a pathway specific drug response, driven by the type of growth factor stimulus. HCC1954 revealed an edgetic type of PIK3CA-mutation, contributing to trastuzumab inefficacy. Drug impact on the AKT and ERK1/2 signalling axes is mirrored by effects on RB and RPS6, relating to phenotypic events like cell growth or proliferation. Therefore, we additionally analysed RB and RPS6 in the long-term networks. Conclusions We derived protein interaction models for three breast cancer cell lines. Changes compared to the common reference network hint towards individual characteristics and potential drug resistance mechanisms. Simulation of perturbations were consistent with the experimental data, confirming our combined reverse and forward engineering approach as valuable for drug discovery and personalised medicine.